# C5a des-Arg
Type: peptide

Targets:
- C5a1 receptor [C5AR1] (agonist, partial agonist; pIC50 6.2-6.4; human; PMID 11773063)
- C5a2 receptor [C5AR2] (agonist, partial agonist; pIC50 7.4-7.9; human; PMID 11773063, 12899627)